Transport systems of one family in the Transporter Classification Database (Putative transport proteins).

Mating-type pheromone α-receptor of 431 aas and 7 TMSs, STE2 (Nakayama et al. 1987). The G protein-coupled receptors Ste2 and Ste3 bind α- and a-factor, respectively, in Saccharomyces cerevisiae. These receptors share a similar conformation, with seven transmembrane segments, three intracellular loops, a C-terminal tail, and three extracellular loops. However, the amino acid sequences of these two receptors bear little resemblance to each other, and the two ligands, α-factor and a-factor, have different sequences although both receptors activate the same G protein (Gastaldi et al. 2016).
Example: α-receptor of Saccharomyces cerevisiae
Protein: STE2 (D6VTK4) - Pheromone alpha factor receptor - Saccharomyces cerevisiae (strain ATCC 204508 / S288c) (Baker's yeast) - 6 TMS - Membrane / Multi-pass membrane protein
Structures: 1PJD, 2K9P

α-factor receptor of 380 aas and 7 TMSs, STE2 (Vitale et al. 2017).
Example: α-receptor of Fusarium oxysporum
Protein: W9K2M0 - Pheromone alpha factor receptor - Fusarium oxysporum Fo47 - 7 TMS

α-factor receptor of 566 aas and 7 TMSs, STE2 (Turrà et al. 2015).
Example: α-factor of Neurospora crassa
Protein: D2N2E0 - Pheromone receptor 2 - Neurospora crassa - 7 TMS

Uncharacterized protein of 423 aas and 7 TMSs.
Example: UP of Cladophialophora carrionii
Protein: V9D2C4 - Uncharacterized protein - Cladophialophora carrionii CBS 160.54 - 7 TMS

Uncharacterized protein of 361 aas and 7 TMSs
Example: UP of Gloeophyllum trabeum (Brown rot fungus)
Protein: S7QPC4 - Uncharacterized protein - Gloeophyllum trabeum (strain ATCC 11539 / FP-39264 / Madison 617) (Brown rot fungus) - 7 TMS

a-factor receptor of 470 aas and 7 TMSs, STE3 (Di Segni et al. 2011)
Example: a-factor receptor of Saccharomyces cerevisiae
Protein: STE3 (P06783) - Pheromone a factor receptor - Saccharomyces cerevisiae (strain ATCC 204508 / S288c) (Baker's yeast) - 7 TMS - Membrane / Multi-pass membrane protein

a-factor receptor of 543 aas and 7 TMSs, STE3 (Turrà et al. 2015).
Example: a-factor receptor of Fusarium oxysporum
Protein: F9FB82 - Uncharacterized protein - Fusarium oxysporum (strain Fo5176) (Fusarium vascular wilt) - 7 TMS

a-factor receptor of 724 aas and 7 TMSs, STE3 (Krystofova and Borkovich 2006).
Example: a-factor receptor of Neurospora crassa
Protein: D2N1Y9 - Pheromone receptor 1 - Neurospora crassa - 7 TMS

Pheromone receptor of 398 aas and 7 TMSs
Example: Pheromone receptor of Lentinula edodes (Shiitake mushroom) (Lentinus edodes)
Protein: T1RLE0 - Pheromone receptor - Lentinula edodes (Shiitake mushroom) - 7 TMS

Ste-3-like pheromone receptor 4, Ste3.4 of 601 aas and 7 TMSs
Example: Ste3.4 of Volvariella volvacea
Protein: L7V0R4 - Ste3-like pheromone receptor 4 - Volvariella volvacea - 7 TMS

Name of this entry: The Fungal Mating-type Pheromone Receptor (MAT-PR) Family (TC 9.B.45).